MNXR153292: L-cysteine:2-oxoglutarate aminotransferase

Reaction: 2-oxo-3-sulfanylpropanoate + glutamate = 2-oxoglutarate + L-cysteine
Mass and charge balanced.
Compounds:
- 2-oxo-3-sulfanylpropanoate (MNXM1214; chebi:57678), C3H3O3S, charge -1, SMILES O=C([O-])C(=O)CS
- glutamate (MNXM741172; chebi:14321), C5H8NO4, charge -1, SMILES [NH3+]C(CCC(=O)[O-])C(=O)[O-]
- 2-oxoglutarate (MNXM1368744; chebi:16810), C5H4O5, charge -2, SMILES O=C([O-])CCC(=O)C(=O)[O-]
- L-cysteine (MNXM738068; chebi:35235), C3H7NO2S, charge 0, SMILES [NH3+][C@@H](CS)C(=O)[O-]
EC numbers: 2.6.1.1 (aspartate transaminase)

The same reaction in each source database:
- KEGG R00896 (L-cysteine:2-oxoglutarate aminotransferase): L-Cysteine + 2-Oxoglutarate <=> Mercaptopyruvate + Glutamate
- ModelSEED rxn15090 (L-cysteine:2-oxoglutarate aminotransferase; L-Cysteine:2-oxoglutarate aminotransferase; R00896): 2-Oxoglutarate + L-Cysteine = Mercaptopyruvate + DL-Glutamate
- ModelSEED rxn32112 (L-Cysteine:2-oxoglutarate aminotransferase; L-cysteine:2-oxoglutarate aminotransferase; rxn608_p): 2-Oxoglutarate + L-Cysteine = Mercaptopyruvate + DL-Glutamate
- ModelSEED rxn32116 (L-Cysteine:2-oxoglutarate aminotransferase; L-cysteine:2-oxoglutarate aminotransferase; rxn608_m): 2-Oxoglutarate + L-Cysteine = Mercaptopyruvate + DL-Glutamate
- ModelSEED rxn32118 (L-Cysteine:2-oxoglutarate aminotransferase; L-cysteine:2-oxoglutarate aminotransferase; rxn608_x): 2-Oxoglutarate + L-Cysteine = Mercaptopyruvate + DL-Glutamate
